kresoxim-methyl
Danio rerio, Comparative Toxicogenomics Database, MeSH C469328

Effects on cell and tissue processes:
- kresoxim-methyl affects hatching, in Embryo, Nonmammalian (PMID 33548355)
- kresoxim-methyl affects larval development (PMID 33548355)
